# GIPC1-NTRK1-RGS19 complex

Organism: Homo sapiens

## Subunits
PDZ domain-containing protein GIPC1 (GIPC1, UniProt O14908). May be involved in G protein-linked signaling.
High affinity nerve growth factor receptor (NTRK1, UniProt P04629), EC 2.7.10.1. Required for high-affinity binding to nerve growth factor (NGF), neurotrophin-3 and neurotrophin-4/5 but not brain- derived neurotrophic factor (BDNF). Known substrates for the Trk receptors are SHC1, PI 3-kinase, and PLC-gamma-1. Has a crucial role in the development and function of the nociceptive reception system as well as establishment of thermal regulation via sweating. Activates ERK1 by either SHC1- or PLC-gamma-1-dependent signaling pathway
Regulator of G-protein signaling 19 (RGS19, UniProt P49795). Inhibits signal transduction by increasing the GTPase activity of G protein alpha subunits thereby driving them into their inactive GDP-bound form. Binds to G-alpha subfamily 1 members, with the order G(i)a3 > G(i)a1 > G(o)a >> G(z)a/G(i)a2. Activity on G(z)-alpha is inhibited by phosphorylation and palmitoylation of the G-protein.